Caption: VCPO enzymes known to catalyze α-hydroxyketone rearrangements a) Mcl24 in merochlorin biosynthesis. b) NapH3 in napyradiomycin biosynthesis.
Paper: Total Synthesis Establishes the Biosynthetic Pathway to the Naphterpin and Marinone Natural Products. Lauren A. M. Murray, et al. Angew Chem Int Ed Engl. 2018 Aug 20;57(34):11009-11014. PMC6248334, S1
Pathway figure: VCPO enzymes known to catalyze Alpha-hydroxyketone rearrangements a) Mcl24 in merochlorin biosynthesis
